Slc3a2 (MGI:MGI:96955)
GO-CAM causal activity model. Organism: Mus musculus.

Annotated activities:
- Slc3a2 has double-stranded RNA binding [sequence orthology: PMID 21266579]
- Slc3a2 acts causally upstream of or within response to exogenous dsRNA [sequence orthology: PMID 21266579]
- Slc3a2 has protein binding; input Slc7a10 [physical interaction: PMID 10734121]
- Slc3a2 has protein binding; input Rabl2; occurs in testis [physical interaction: PMID 23055941]
Other statements:
- Slc3a2 (located in apical pole of neuron (part of pyramidal neuron; part of cerebral cortex)) [direct assay: PMID 16399997]
- Slc3a2 (located in neuronal cell body (part of cerebral cortex; part of pyramidal neuron)) [direct assay: PMID 16399997]